Candidate Homo sapiens genes, from OCR of the figure and alias matching: VHL, PPARA, SIRT1

Caption: Regulatory network governing mitochondrial functions orchestrated by PGC-1α. Interactions among some key participants in the transcriptional network regulating mitochondrial biogenesis are depicted schematically. The diagram summarizes the regulation of PGC-1α by transcriptional and post transcriptional pathways and its interactions with some of its target transcription factors involved in metabolic regulation. Potential suppression of glycolysis through NRF-1 control of VHL expression and negative control by the RIP140 co-repressor are also shown. The specific action of each regulatory factor or pathway is discussed in the text.
Paper: Metabolic control of mitochondrial biogenesis through the PGC-1 family regulatory network. Richard C. Scarpulla. Biochim Biophys Acta. ;1813(7):1269-1278. PMC3035754, Fig. 1
Pathway figure: Regulatory network governing mitochondrial functions orchestrated by PGC-1A
